IRX6 (iroquois homeobox 6)
Signalling relations curated in SPIKE. Organism: Homo sapiens.

- Interacts with: PIN1 (IP) [PMID 16713569]